peptidoglycan biosynthesis III (mycobacteria) (MetaCyc pathway; reactions matched in BKMS-react)

- phospho-N-acetylmuramoyl-pentapeptide-transferase (EC 2.7.8.13) [Escherichia coli K-12 mraY; Bacillus subtilis subsp. subtilis str. 168 mraY]: UDP-MurNAc-L-Ala-gamma-D-Glu-meso-DAP-D-Ala-D-Ala + trans,octacis-decaprenyl phosphate = Dec-PP-MurNAc-L-Ala-gamma-D-Glu-meso-DAP-D-Ala-D-Ala + UMP
   note: natural substrates
   ids: MetaCyc RXN-11028
- undecaprenyldiphospho-muramoylpentapeptide beta-N-acetylglucosaminyltransferase (EC 2.4.1.227) [Escherichia coli K-12 murG; Bacillus subtilis subsp. subtilis str. 168 murG]: Dec-PP-MurNAc-L-Ala-gamma-D-Glu-meso-DAP-D-Ala-D-Ala + UDP-N-acetyl-alpha-D-glucosamine = H+ + Dec-PP-[beta-D-GlcNAc-(1rarr4)]-MurNAc-L-Ala-gamma-D-Glu-meso-DAP-D-Ala-D-Ala + UDP
   note: The enzyme also works when the lysine residue is replaced by meso- 2,6-diaminoheptanedioate (meso-2,6-diaminopimelate, A2pm) combined with adjacent residues through its L-centre, as it is in Gram- negative and some Gram-positive organisms.; natural substrates
   ids: MetaCyc RXN-11029
- no enzyme assigned: nascent peptidoglycan (mycobacteria) + peptidoglycan internal segment (mycobacteria) + H2O = peptidoglycan with L,D cross-links  (mycobacteria) + D-alanine
   note: natural substrates
   ids: MetaCyc RXN-11030
- no enzyme assigned: nascent peptidoglycan (mycobacteria) + peptidoglycan internal segment (mycobacteria) + H2O = peptidoglycan with D,D cross-links  (mycobacteria) + D-alanine
   note: natural substrates
   ids: MetaCyc RXN-11031
- peptidoglycan glycosyltransferase (EC 2.4.1.129): Dec-PP-[beta-D-GlcNAc-(1rarr4)]-MurNAc-L-Ala-gamma-D-Glu-meso-DAP-D-Ala-D-Ala + nascent peptidoglycan (mycobacteria) = mono-trans,octa-cis-decaprenyl diphosphate + nascent peptidoglycan (mycobacteria)
   note: natural substrates
   ids: MetaCyc 2.4.1.129-RXN
-  (EC 2.4.1): Dec-PP-[beta-D-GlcNAc-(1rarr4)]-MurNAc-L-Ala-gamma-D-Glu-meso-DAP-D-Ala-D-Ala = H+ + nascent peptidoglycan dimer (mycobacteria) + mono-trans,octa-cis-decaprenyl diphosphate
   note: natural substrates
   ids: MetaCyc RXN-11301
- no enzyme assigned: Dec-PP-[beta-D-GlcNAc-(1rarr4)]-MurNAc-L-Ala-gamma-D-Glu-meso-DAP-D-Ala-D-Ala + H+ = Dec-PP-[beta-D-GlcNAc-(1rarr4)]-MurNAc-L-Ala-gamma-D-Glu-meso-DAP-D-Ala-D-Ala + H+
   note: This reaction represents (imperfectly) lipid II flippase activity - the PMF dependent movement or 'flipping' of lipid II from the inner leaflet of a bilayer membrane to the outer leaflet.; natural substrates
   ids: MetaCyc RXN-22973
Gene names in square brackets are Swiss-Prot proteins with that EC number.